Reaction: CMP + phosphatidylethanolamine + diphosphate + CO2 + 2 CoA = CTP + 2 Carbon + sn-glycerol 3-phosphate + L-serine + H2O
Not balanced or not checked.
Compounds:
- CMP (MNXM1103302; chebi:60377), C9H12N3O8P, charge -2, SMILES NC1=NC(=O)N([C@@H]2O[C@H](COP(=O)([O-])[O-])[C@@H](O)[C@H]2O)C=C1
- phosphatidylethanolamine (MNXM115; chebi:16038), C7H12NO8P*2, charge 0, SMILES [*]C(=O)OCC(COP(=O)(O)OCCN)OC([*])=O
- diphosphate (MNXM11; chebi:33019), HO7P2, charge -3, SMILES [H]OP(=O)([O-])OP(=O)([O-])[O-]
- CO2 (MNXM13; chebi:16526), CO2, charge 0, SMILES O=C=O
- CoA (MNXM727276; chebi:57287), C21H32N7O16P3S, charge -4, SMILES CC(C)(COP(=O)([O-])OP(=O)([O-])OC[C@H]1O[C@@H](N2C=NC3=C2N=CN=C3N)[C@H](O)[C@@H]1OP(=O)([O-])[O-])[C@@H](O)C(=O)NCCC(=O)NCCS
- CTP (MNXM1103718; chebi:37563), C9H12N3O14P3, charge -4, SMILES NC1=NC(=O)N([C@@H]2O[C@H](COP(=O)([O-])OP(=O)([O-])OP(=O)([O-])[O-])[C@@H](O)[C@H]2O)C=C1
- Carbon (MNXM16525; keggC:C06265)
- sn-glycerol 3-phosphate (MNXM66; chebi:57597), C3H7O6P, charge -2, SMILES O=P([O-])([O-])OC[C@H](O)CO
- L-serine (MNXM737787; chebi:33384), C3H7NO3, charge 0, SMILES [NH3+][C@@H](CO)C(=O)[O-]
- H2O (WATER; mnx:WATER), H2O, charge 0, SMILES [H]O[H]

The same reaction in each source database:
- ModelSEED: H2O + CTP + L-Serine + Glycerol-3-phosphate + 2 C = 2 CoA + CO2 + PPi + CMP + Phosphatidylethanolamine

Names: Average PE Lipid; JM_Cre_229; glycerol-3-phosphate 1-O-acyltransferase; 1-acylglycerol-3-phosphate O-acyltransferase; phosphatidate cytidylyltransferase; CDP-diacylglycerol--serine O-phosphatidyltransferase; phosphatidylserine decarboxylase
EC numbers: 2.3.1.15 (glycerol-3-phosphate 1-O-acyltransferase); 2.3.1.51 (1-acylglycerol-3-phosphate O-acyltransferase); 2.7.7.41 (phosphatidate cytidylyltransferase); 2.7.8.8 (CDP-diacylglycerol--serine O-phosphatidyltransferase); 4.1.1.65 (phosphatidylserine decarboxylase)
Source identifiers: ModelSEED rxn33930
MetaNetX MNXR180441
